Pathway figure: Elastin Structure, Synthesis, Regulatory Mechanism and Relationship With Cardiovascular Diseases
Paper: Elastin Structure, Synthesis, Regulatory Mechanism and Relationship With Cardiovascular Diseases. Keke Wang, et al. Front Cell Dev Biol. 2021;9:596702. PMC8670233, F2
Automatic matches of the figure's words to Homo sapiens gene names (unchecked): ELN, LOX, EBP

Caption: Tropoelastin secretory/assembly pathway. The synthesis of tropoelastin begins with the transcription of the ELN gene in the nucleus. In the endoplasmic reticulum, tropoelastin interacts with EBP and folds in structure. After the storage and transport of Golgi, the complex of EBP and tropoelastin is secreted to the cell surface for self-assembly. Then, tropoelastin dissociates from EBP and deposits onto the microfibril scaffold. In the presence of LOX, tropoelastin cross-links and eventually forms mature elastic fibers.
